Motility and Chemotaxis

ModelSEED model template for mycobacteria. Each reaction is followed by the functional roles that bring it into a model.

H2O [inside] + ATP [inside] + Galactose [outside] => ADP [inside] + Phosphate [inside] + H+ [inside] + Galactose [inside] (rxn05162; conditional)
  requires: Galactose/methyl galactoside ABC transport system, D-galactose-binding periplasmic protein MglB (TC 3.A.1.2.3) AND Galactose/methyl galactoside ABC transport system, ATP-binding protein MglA (EC 3.6.3.17) AND Galactose/methyl galactoside ABC transport system, permease protein MglC (TC 3.A.1.2.3)